Category: Surface film
Organism: Homo sapiens
Source: UniProt location, location

Members (5):
SFTPA1, SFTPA2, SFTPB, SFTPC, SFTPD